Possible Homo sapiens genes, matched automatically to the figure's text: CRY1, DBT, CRY2

Caption: The regulatory networks formed by the Drosophila homologous genes of the circadian clock-fly pathway in the silkworm and differentially expressed miRNAs. The round red nodes represent the circadian clock genes; the green triangular nodes represent differentially expressed miRNAs.
Paper: Comparative Transcriptome Analysis Reveals bmo-miR-6497-3p Regulate Circadian Clock Genes during the Embryonic Diapause Induction Process in Bivoltine Silkworm. Lulu Liu, et al. Insects. 2021 Aug;12(8):739. PMC8396838, F5
Pathway figure: Comparative Transcriptome Analysis Reveals bmo-miR-6497-3p Regulate Circadian Clock Genes during the Embryonic Diapause Induction Process in Bivoltine Silkworm
